CDP-diacylglycerol biosynthesis in Synechocystis sp. (strain ATCC 27184 / PCC 6803 / Kazusa)

Class: Phospholipid metabolism

Sub-pathway: CDP-diacylglycerol from sn-glycerol 3-phosphate
Step 3 of 3: Phosphatidate cytidylyltransferase, gene cdsA (slr1369), UniProt P73548, EC 2.7.7.41
  a 1,2-diacyl-sn-glycero-3-phosphate + CTP + H(+) => a CDP-1,2-diacyl-sn-glycerol + diphosphate [RHEA:16229]
  Location: Cell membrane; Multi-pass membrane protein
  Function: Transferase that catalyzes the synthesis of a CDP-diacylglycerol (CDP-DAG), the activated form of a phosphatidate.
  Evidence for the pathway: by similarity
